Kinetic measurements of one enzymatic reaction
Bacillus subtilis: subtilisin (EC 3.4.21.62), aprE (P04189). Source: Restriction of substrate specificity of subtilisin E by introduction of a side chain into a conserved glycine residue (PMID 8898079).
  forward direction; cofactor Ca2+; recombinant; pH 8.5, 37 °C; kcat/Km(Succinyl-Ala-Ala-Pro-Ala-p-nitroanilide) 3440 ± 610 M^-1 s^-1, concentration(Ca2+) 0.001 M, Km(Succinyl-Ala-Ala-Pro-Ala-p-nitroanilide) 0.00083 ± 3e-05 M, kcat 2.89 ± 0.6 s^-1
  forward direction; cofactor Ca2+
Bacillus subtilis: subtilisin (EC 3.4.21.62), aprE (P04189). Source: Random mutagenesis into the conserved Gly154 of subtilisin E: isolation and characterization of the revertant enzymes (PMID 9930669).
  forward direction; recombinant; pH 8.5, 37 °C; kcat/Km(Succinyl-Ala-Ala-Pro-Ala-p-nitroanilide) 3100 ± 710 M^-1 s^-1, kcat 2.5 ± 0.56 s^-1, Km(Succinyl-Ala-Ala-Pro-Ala-p-nitroanilide) 0.00081 ± 1.6e-05 M
  forward direction

Reaction: H2O + Succinyl-Ala-Ala-Pro-Ala-p-nitroanilide <-> 4-Nitroaniline + Succinyl-Ala-Ala-Pro-Ala (SABIO-RK)